RPIA deficiency: failed conversion of RU5P to R5P

Organism: Homo sapiens
Source: Reactome R-HSA-6791461

A mutation in ribose-5-phosphate isomerase (RPIA), an enzyme of the pentose phosphate pathway that normally mediates the reversible interconversion of D-ribulose 5-phosphate and ribose 5-phosphate, has been associated with a slowly progressive leukoencephalopathy (Wamelink et al. 2008).
PMID: 18987987

Parent pathway: Pentose phosphate pathway disease

Steps:

Step 1. Defective RPIA does not isomerize RU5P to R5P
Failed reaction: it does not take place, and no products form. Normal inputs: RU5P
Location: cytosol
Defective catalyst: RPIA A61V, lacking its normal ribose-5-phosphate isomerase activity (EC 5.3.1.6)
A missense mutant form of RPIA (ribose 5-phosphate isomerase) fails to catalyze the reversible isomerization of ribulose 5-phosphate (RU5P) to ribose 5-phosphate (R5P). This enzyme defect was associated with a slowly progressive leukencephalopathy in the one patient who has been studied (Huck et al. 2004).
Where:
  RU5P = D-ribulose 5-phosphate(2-)
PMID: 14988808

Participating genes (1): RPIA